The Endosomal Oligosaccharide Transporter (EOT) Family (TC 9.C.1)

Transporter Classification Database family. Class 9: Incompletely Characterized Transport Systems; subclass 9.C: Functionally characterized transporters lacking identified sequences.

Mammals normally derivitize potential glycoproteins on asparaginyl residues with sugar moieties in the endoplasmic reticulum (ER) and golgi apparatus. Unconjugated polymannose-type oligosaccharides derived from Glu3Man9GluNAc2-PP-dolichol accumulate in the ER, but they are removed, being transported first to the cytosol where the N terminal N-acetyl glucosamine is cleaved by a chitobiase, and mannose residues are cleaved off by a mannosidase. The product, Man5GlcNAc, is then transported into the lysosomes where the remaining mannosyl residues are hydrolyzed by β-mannosidases. The oligosaccharide transport reactions appear to require ATP, but it is not clear if this requirement is direct (in which case ABC-type transporters may be involved) or indirected (in which case, secondary carriers may be involved).